Curated chemical-gene interactions, Comparative Toxicogenomics Database
Organism: Sus scrofa

Interactions in context:
- the compound inhibits the reaction [ochratoxin A results in increased expression of and results in increased cleavage of CASP1 protein] (PMID 36281498)
- the compound inhibits the reaction [ochratoxin A results in decreased expression of CAT mRNA] (PMID 36281498)
- the compound inhibits the reaction [ochratoxin A results in decreased expression of GPX1 mRNA] (PMID 36281498)
- the compound inhibits the reaction [ochratoxin A results in decreased expression of GPX4 mRNA] (PMID 36281498)
- the compound inhibits the reaction [ochratoxin A results in increased expression of GSDMD protein] (PMID 36281498)
- the compound inhibits the reaction [ochratoxin A results in increased expression of IL1B protein] (PMID 36281498)
- the compound inhibits the reaction [ochratoxin A results in decreased expression of INOS mRNA] (PMID 36281498)
- the compound inhibits the reaction [ochratoxin A results in increased expression of NLRP3 protein] (PMID 36281498)
- the compound inhibits the reaction [ochratoxin A results in decreased expression of PTGS2 mRNA] (PMID 36281498)
- the compound inhibits the reaction [ochratoxin A results in increased expression of PYCARD protein] (PMID 36281498)

Effects on cell and tissue processes:
- [bisphenol A affects cellular amino acid homeostasis] which results in decreased export of the compound, in Trophoblasts, Cell Line (PMID 32710935)
- the compound inhibits the reaction [ochratoxin A results in increased pyroptosis], in Kidney, Epithelium, Cell Line (PMID 36281498)
- the compound inhibits the reaction [ochratoxin A results in increased reactive oxygen species biosynthetic process], in Kidney, Epithelium, Cell Line (PMID 36281498)
- the compound inhibits the reaction [[ochratoxin A results in increased viral DNA genome replication] which results in increased reactive oxygen species biosynthetic process], in Kidney, Cell Line (PMID 30332612)
- [deoxynivalenol affects regulation of metabolic process] which results in increased abundance of the compound, in Serum (PMID 35307453)
- [deoxynivalenol affects taurine metabolic process] which affects the abundance of the compound, in Jejunum, Enterocytes, Cell Line (PMID 37257635)
- AICA ribonucleotide inhibits the reaction [the compound inhibits the reaction [ochratoxin A results in increased viral DNA genome replication]], in Kidney, Cell Line (PMID 30332612)
- AICA ribonucleotide inhibits the reaction [the compound inhibits the reaction [[ochratoxin A results in increased viral DNA genome replication] which results in decreased phosphorylation of MTOR protein]], in Kidney, Cell Line (PMID 30332612)
- Sirolimus inhibits the reaction [the compound inhibits the reaction [[ochratoxin A results in increased viral DNA genome replication] which results in increased expression of ATG5 protein]], in Kidney, Cell Line (PMID 30332612)
- the compound inhibits the reaction [ochratoxin A results in increased viral DNA genome replication], in Kidney, Cell Line (PMID 30332612)
- the compound inhibits the reaction [[ochratoxin A results in increased viral DNA genome replication] which results in decreased phosphorylation of MTOR protein], in Kidney, Cell Line (PMID 30332612)
- the compound inhibits the reaction [[ochratoxin A results in increased viral DNA genome replication] which results in increased expression of ATG5 protein], in Kidney, Cell Line (PMID 30332612)
- AICA ribonucleotide inhibits the reaction [the compound inhibits the reaction [ochratoxin A results in increased viral entry into host cell]], in Kidney, Cell Line (PMID 30332612)
- the compound inhibits the reaction [ochratoxin A results in increased viral entry into host cell], in Kidney, Cell Line (PMID 30332612)

Compound: Taurine (MeSH D013654)
